MIF4GD (MIF4G domain containing)
Signalling relations curated in SPIKE. Organism: Homo sapiens.

- Interacts with: UBQLN4 (Y2H) [PMID 16713569, 17145710]; HGS (Y2H) [PMID 16189514, 17145710]; DDX19A (Y2H) [PMID 16189514, 17145710]